A biochemical reaction

Equation:
2-(5'-Methylthio)pentylmalic acid <=> 3-(5'-Methylthio)pentylmalic acid

Compounds:
  2-(5'-Methylthio)pentylmalic acid (C17222, C10H18O5S)
  3-(5'-Methylthio)pentylmalic acid (C17223, C10H18O5S)

Substrate-product pairs:
  2-(5'-Methylthio)pentylmalic acid / 3-(5'-Methylthio)pentylmalic acid (RC00497)

Pathways:
  Glucosinolate biosynthesis (map00966)
  2-Oxocarboxylic acid metabolism (map01210)

The reaction described above: 2-(3'-methylthio)pentylmalate hydroxymutase
KEGG reaction R08634

Enzymes:
  2-(omega-methylthio)alkylmalate dehydratase (EC 4.2.1.170)

Orthologs:
  3-isopropylmalate/(R)-2-methylmalate dehydratase large subunit (leuC, IPMI-L, K01703): Arabidopsis IIL1; E. coli leuC
  3-isopropylmalate/methylthioalkylmalate dehydratase small subunit (MAM-IS, IPMI2, K21359): Arabidopsis IPMI2, IPMI1

Comment:
  two-step reaction (similar to R10170, R03968+R04001)
